1-(6-((3-methoxyestra-1,3,5(10)-trien-17-yl)amino)hexyl)-1H-pyrrole-2,5-dione
Cavia porcellus, Comparative Toxicogenomics Database, MeSH C060229

Interactions in context:
- 1-(6-((3-methoxyestra-1,3,5(10)-trien-17-yl)amino)hexyl)-1H-pyrrole-2,5-dione inhibits the reaction [TAC1 protein results in increased secretion of Adenosine Triphosphate] (PMID 20736509)
